Propiomazine H1-Antihistamine Blood Vessel Constriction Action Pathway (SMP0175027, PW176714)

Organism: Homo sapiens
Category: Metabolite Pathway / Drug Action

Proteins:
Protein kinase C alpha type (PRKCA, P17252); Histamine H1 receptor (HRH1, P35367); Nitric oxide synthase, endothelial (NOS3, P29474); Voltage-dependent P/Q-type calcium channel subunit alpha-1A (CACNA1A, O00555); Voltage-dependent L-type calcium channel subunit beta-1 (CACNB1, Q02641); Voltage-dependent calcium channel subunit alpha-2/delta-2 (CACNA2D2, Q9NY47); Inositol 1,4,5-trisphosphate receptor type 1 (ITPR1, Q14643); Myosin light chain 3 (MYL3, P08590); Calmodulin-1 (CALM1, P0DP23); Myosin light chain kinase, smooth muscle (MYLK, Q15746); Phospholipase; Calmodulin

Genes in the diagram:
GNAQ, PLCB1, PPP1CB

Compounds and other labels in the diagram:
Activation; Calcium; Citrulline; diacylglycerol; FAD; Flavin Mononucleotide; Histamine; Hydrogen Ion; Inhibition; Inositol 1,4,5-trisphosphate; L-Arginine; Magnesium; Manganese; NADP; NADPH; Nitric oxide; Oxygen; Phosphatidylinositol 4,5-bisphosphate; Propiomazine; Protein; Tetrahydrobiopterin; Water

Description:
Propiomazine is an H1-antihistamine. H1-antihistamines interfere with the agonist action of histamine at the H1 receptor and are administered to attenuate inflammatory process in order to treat conditions such as allergic rhinitis, allergic conjunctivitis, and urticaria. H1-antihistamines act on H1 receptors in T-cells to inhibit the immune response, in blood vessels to constrict dilated blood vessels, and in smooth muscles of lungs and intestines to relax those muscles. Allergies causes blood vessel dilation which causes swelling (edema) and fluid leakage. Propiomazine inhibits the H1 histamine receptor on blood vessel endothelial cells. This normally activates the Gq signalling cascade which activates phospholipase C which catalyzes the production of Inositol 1,4,5-trisphosphate (IP3) and Diacylglycerol (DAG). Because of the inhibition, IP3 doesn't activate the release of calcium from the sarcoplasmic reticulum, and DAG doesn't activate the release of calcium into the cytosol of the endothelial cell. This causes a low concentration of calcium in the cytosol, and it, therefore, cannot bind to calmodulin. Calcium bound calmodulin is required for the activation of the calmodulin-binding domain of nitric oxide synthase. The inhibition of nitric oxide synthesis prevents the activation of myosin light chain phosphatase. This causes an accumulation of myosin light chain-phosphate which causes the muscle to contract and the blood vessel to constrict, decreasing the swelling and fluid leakage from the blood vessels caused by allergens.

References:
PMID 22035879, PMID 7913608, PMID 2174351, PMID 26499181, PMID 2890562, PMID 6701456, PMID 6387510, PMID 1678430, PMID 6449094, PMID 29126136, PMID 6385987, PMID 7925473, PMID 12508121, PMID 3417683, PMID 3357795, PMID 2789520, PMID 11118617